MIR548H2 (Homo sapiens): relations recorded in Comparative Toxicogenomics Database

MIR548H2 is affected by aflatoxin B1 [PMID 30157460].